RHEA:51760: 2-acyl-4-prenylphloroglucinol 6-prenyltransferase

Enzyme classification: EC 2.5.1.137, 2-acyl-4-prenylphloroglucinol 6-prenyltransferase
Equation: a 2-acyl-4,6-diprenylphloroglucinol + dimethylallyl diphosphate = a 2-acyl-4,6,6-triprenylphloroglucinol + diphosphate
Left side:
- a 2-acyl-4,6-diprenylphloroglucinol [2-acyl-4,6-diprenylphloroglucinol(1−)]: CHEBI:134346; formula C17H20O4R, charge -1; SMILES *C(=O)c1c([O-])c(CC=C(C)C)c(O)c(CC=C(C)C)c1O
- dimethylallyl diphosphate [prenyl diphosphate(3−)]: CHEBI:57623; formula C5H9O7P2, charge -3; SMILES CC(C)=CCOP(=O)([O-])OP(=O)([O-])[O-]
Right side:
- a 2-acyl-4,6,6-triprenylphloroglucinol [β-bitter acid(1−)]: CHEBI:134348; formula C22H28O4R, charge -1; SMILES *C(=O)C1=C([O-])C(CC=C(C)C)=C(O)C(CC=C(C)C)(CC=C(C)C)C1=O
- diphosphate [diphosphate(3−)]: CHEBI:33019; formula HO7P2, charge -3; SMILES O=P([O-])([O-])OP(=O)([O-])O
Reaction SMILES (left to right): *C(=O)C1=C(O)C(CC=C(C)C)=C(O)C(CC=C(C)C)=C1[O-].CC(C)=CCOP(=O)([O-])OP(=O)([O-])[O-]>>*C(=O)C1=C([O-])C(CC=C(C)C)=C(O)C(CC=C(C)C)(CC=C(C)C)C1=O.O=P([O-])([O-])OP(=O)([O-])O
Status: approved, chemically balanced.
Cross-references: MetaCyc RXN-18451; KEGG R11611
General form of 3 reaction(s):
- deoxycohumulone + dimethylallyl diphosphate = colupulone + diphosphate + H(+) (RHEA:51796)
- deoxyadlupulone + dimethylallyl diphosphate = adlupulone + diphosphate + H(+) (RHEA:51800)
- deoxyhumulone + dimethylallyl diphosphate = lupulone + diphosphate + H(+) (RHEA:51804)

Enzymes curated in Swiss-Prot (1 proteins, 1 organisms):
- Humulus lupulus (European hop): 2-acyl-4-prenylphloroglucinol 6-prenyltransferase, chloroplastic (A0A0B4ZTQ2; experimental; PMID:25564559)

Literature: PMID:25564559
